Lipopolysaccharide biosynthesis in Pseudomonas syringae pv. syringae (strain B728a)

Class: Bacterial outer membrane biogenesis

Member: Bifunctional polymyxin resistance protein ArnA, gene arnA (Psyr_2691), UniProt Q4ZSZ2, EC 2.1.2.13, 1.1.1.305
  UDP-alpha-D-glucuronate + NAD(+) = UDP-beta-L-threo-pentopyranos-4-ulose + CO2 + NADH [RHEA:24702]
  UDP-4-amino-4-deoxy-beta-L-arabinose + (6R)-10-formyltetrahydrofolate = UDP-4-deoxy-4-formamido-beta-L-arabinose + (6S)-5,6,7,8-tetrahydrofolate + H(+) [RHEA:24706]
  Function: Bifunctional enzyme that catalyzes the oxidative decarboxylation of UDP-glucuronic acid (UDP-GlcUA) to UDP-4-keto-arabinose (UDP-Ara4O) and the addition of a formyl group to UDP-4-amino-4-deoxy-L-arabinose (UDP-L-Ara4N) to form UDP-L-4-formamido-arabinose (UDP-L-Ara4FN). The modified arabinose is attached to lipid A and is required for resistance to polymyxin and cationic antimicrobial peptides.
  Evidence for the pathway: by sequence model
Member: UDP-4-amino-4-deoxy-L-arabinose--oxoglutarate aminotransferase, gene arnB (Psyr_2689), UniProt Q4ZSZ4, EC 2.6.1.87
  UDP-4-amino-4-deoxy-beta-L-arabinose + 2-oxoglutarate = UDP-beta-L-threo-pentopyranos-4-ulose + L-glutamate [RHEA:24710]
  Cofactors: pyridoxal 5'-phosphate
  Evidence for the pathway: by sequence model
Member: Undecaprenyl-phosphate 4-deoxy-4-formamido-L-arabinose transferase, gene arnC (Psyr_2690), UniProt Q4ZSZ3, EC 2.4.2.53
  UDP-4-deoxy-4-formamido-beta-L-arabinose + di-trans,octa-cis-undecaprenyl phosphate = 4-deoxy-4-formamido-alpha-L-arabinopyranosyl di-trans,octa-cis-undecaprenyl phosphate + UDP [RHEA:27722]
  Location: Cell inner membrane; Multi-pass membrane protein
  Evidence for the pathway: by sequence model
Member: Probable 4-deoxy-4-formamido-L-arabinose-phosphoundecaprenol deformylase ArnD, gene arnD (Psyr_2692), UniProt Q4ZSZ1, EC 3.5.1.n3
  4-deoxy-4-formamido-alpha-L-arabinopyranosyl di-trans,octa-cis-undecaprenyl phosphate + H2O = 4-amino-4-deoxy-alpha-L-arabinopyranosyl di-trans,octa-cis-undecaprenyl phosphate + formate [RHEA:27734]
  Evidence for the pathway: by sequence model
Member: Probable 4-amino-4-deoxy-L-arabinose-phosphoundecaprenol flippase subunit ArnE, gene arnE (Psyr_2694), UniProt Q4ZSY9
  Location: Cell inner membrane; Multi-pass membrane protein
  Function: Translocates 4-amino-4-deoxy-L-arabinose-phosphoundecaprenol (alpha-L-Ara4N-phosphoundecaprenol) from the cytoplasmic to the periplasmic side of the inner membrane.
  Evidence for the pathway: by sequence model
Member: Probable 4-amino-4-deoxy-L-arabinose-phosphoundecaprenol flippase subunit ArnF, gene arnF (Psyr_2695), UniProt Q4ZSY8
  Location: Cell inner membrane; Multi-pass membrane protein
  Function: Translocates 4-amino-4-deoxy-L-arabinose-phosphoundecaprenol (alpha-L-Ara4N-phosphoundecaprenol) from the cytoplasmic to the periplasmic side of the inner membrane.
  Evidence for the pathway: by sequence model
Member: 2-dehydro-3-deoxyphosphooctonate aldolase, gene kdsA (Psyr_1362), UniProt Q4ZWQ9, EC 2.5.1.55
  D-arabinose 5-phosphate + phosphoenolpyruvate + H2O = 3-deoxy-alpha-D-manno-2-octulosonate-8-phosphate + phosphate [RHEA:14053]
  Location: Cytoplasm
  Evidence for the pathway: by sequence model
Member: 3-deoxy-manno-octulosonate cytidylyltransferase, gene kdsB (Psyr_1636), UniProt Q4ZVY8, EC 2.7.7.38
  3-deoxy-alpha-D-manno-oct-2-ulosonate + CTP = CMP-3-deoxy-beta-D-manno-octulosonate + diphosphate [RHEA:23448]
  Location: Cytoplasm
  Function: Activates KDO (a required 8-carbon sugar) for incorporation into bacterial lipopolysaccharide in Gram-negative bacteria.
  Evidence for the pathway: by sequence model
